One subsystem of Larocque2014 - Clostridium metabolic network reconstruction (BioModels MODEL1407050000), a genome-scale metabolic model of Clostridioides difficile 630: 11 reactions.

1. D-galactose 1-epimerase, EC 5.1.3.3
   beta-D-galactose -> alpha-D-galactose  (cytosol)

2. Galactitol-1-phosphate:NAD+ oxidoreductase, EC 1.1.1.251
   NAD+ + galactitol-1-phosphate <-> NADH + H+ + tagatose-6-phosphate  (cytosol)

3. CTP:tagatose-6-phosphate 1-phosphotransferase, EC 2.7.1.11
   CTP + tagatose-6-phosphate -> CDP + tagatose-1,6-bisphosphate  (cytosol)

4. tagatose-bisphosphate aldolase, EC 4.1.2.40
   tagatose-1,6-bisphosphate -> dihydroxyacetone phosphate + D-glyceraldehyde-3-phosphate  (cytosol)

5. ATP:tagatose-6-phosphate 1-phosphotransferase, EC 2.7.1.144
   ATP + tagatose-6-phosphate -> ADP + tagatose-1,6-bisphosphate  (cytosol)

6. UTP:tagatose-6-phosphate 1-phosphotransferase, EC 2.7.1.11
   UTP + tagatose-6-phosphate -> UDP + tagatose-1,6-bisphosphate  (cytosol)

7. ITP:tagatose-6-phosphate 1-phosphotransferase, EC 2.7.1.11
   ITP + tagatose-6-phosphate -> IDP + tagatose-1,6-bisphosphate  (cytosol)

8. galactose-6-phosphate isomerase, EC 5.3.1.26
   D-galactose 6-phosphate -> tagatose-6-phosphate  (cytosol)

9. D-glucose 1-phosphate 1-epimerase
   alpha-D-glucose 1-phosphate -> beta-D-glucose 1-phosphate  (cytosol)

10. UDP-D-glucose:alpha-D-galactose 1-phosphate uridylyltransferase, EC 2.7.7.12
   UDP-D-glucose + alpha-D-galactose 1-phosphate -> alpha-D-glucose 1-phosphate + UDP-D-galactose  (cytosol)

11. UDP-glucose 4-epimerase, EC 5.1.3.2
   UDP-D-galactose <-> UDP-D-glucose  (cytosol)

Subsystem: Galactose metabolism